SAM regulon
Chlorobium phaeobacteroides DSM 266, RegPrecise 3

Biological process: Methionine biosynthesis
Effector: S-adenosylmethionine
Regulator family: RF00162
Regulog: SAM - Chlorobiales
Regulator type: RNA regulatory element
Size: 2 genes in 1 operons
Method: comparative genomics reconstruction; positions are relative to the first gene's start codon

Regulated operons:
Operon metY-metX
  Element: GCTGTCATCGAGAAA... at -222 (score 78.9)
  metY (Cpha266_1767): O-acetylhomoserine sulfhydrylase (EC 2.5.1.49)
  metX (Cpha266_1766): Homoserine O-acetyltransferase (EC 2.3.1.31)
